Organism: Homo sapiens
Source: DisGeNet, disease

Members (3):
1. MTOR, TSC1, TSC2

Category: CORTICAL DYSPLASIA OF TAYLOR, DYSPLASIA ONLY